Ligand: isopentenyl diphosphate
Type: metabolite

Targets:
farnesyl diphosphate synthase [FDPS] (inhibitor, inhibition; pKi 6.2; human; PMID 4021811)
mevalonate kinase [MVK] (inhibitor, feedback inhibition; pKi 4.8; human; PMID 9392419)
TRPA1 [Trpa1] (gating inhibitor, inhibition, non-selective; pIC50 5.1; mouse; PMID 20880407)
TRPV3 [TRPV3] (channel blocker, inhibition, non-selective; pIC50 6.6; human; PMID 21353389)